Pathway figure: Pteridine synthesis pathway and gene duplications in vertebrates
Paper: Evolution of pigment synthesis pathways by gene and genome duplication in fish. Ingo Braasch, et al. BMC Evol Biol. 2007;7:74-74. PMC1890551, Figure 4
Text mining of the figure suggests these Homo sapiens genes: GCHFR, SPR, PTS, PAM, XDH

Caption: Pteridine synthesis pathway and gene duplications in vertebrates. Pteridine synthesis contains three component pathways [25]: the de novo synthesis of H4biopterin from GTP (top line), the H4biopterin regeneration pathway (grey) and the synthesis of yellow pteridine pigments. The formation of orange drosopterin has not been elucidated yet in vertebrates. In Drosophila, the clot enzyme is involved [53], which corresponds to the vertebrate Txnl5 protein. Asterisks indicate hypothetical reactions and question marks unidentified enzymes. Red indicates duplications during the fish-specific genome duplication, blue other types of duplication.
